Reaction: H(+) (MNXM1) + 20-dihydroxyleukotriene B4 (MNXM734699) + O2 (MNXM735438) + NADPH (MNXM738702) = NADP(+) (MNXM5) + 20-trihydroxy-leukotriene-B4 (MNXM734723) + H2O (WATER)
Mass and charge balanced.
Compounds:
- H(+) (MNXM1; mnx:PROTON), H, charge 1, SMILES [H+]
- 20-dihydroxyleukotriene B4 (MNXM734699; biggM:CE2056), C20H31O6, charge -1, SMILES O=C([O-])CCC[C@@H](O)/C=C\C=C\C=C\[C@@H](O)C/C=C\CCCCC(O)O
- O2 (MNXM735438; chebi:15379), O2, charge 0, SMILES O=O
- NADPH (MNXM738702; chebi:57783), C21H26N7O17P3, charge -4, SMILES NC(=O)C1=CN([C@@H]2O[C@H](COP(=O)([O-])OP(=O)([O-])OC[C@H]3O[C@@H](N4C=NC5=C4N=CN=C5N)[C@H](OP(=O)([O-])[O-])[C@@H]3O)[C@@H](O)[C@H]2O)C=CC1
- NADP(+) (MNXM5; chebi:58349), C21H25N7O17P3, charge -3, SMILES NC(=O)C1=CC=C[N+]([C@@H]2O[C@H](COP(=O)([O-])OP(=O)([O-])OC[C@H]3O[C@@H](N4C=NC5=C4N=CN=C5N)[C@H](OP(=O)([O-])[O-])[C@@H]3O)[C@@H](O)[C@H]2O)=C1
- 20-trihydroxy-leukotriene-B4 (MNXM734723; biggM:CE3554), C20H31O7, charge -1, SMILES O=C([O-])CCC[C@@H](O)/C=C\C=C\C=C\[C@@H](O)C/C=C\CCCCC(O)(O)O
- H2O (WATER; mnx:WATER), H2O, charge 0, SMILES [H]O[H]

The same reaction in each source database:
- BiGG: H2O H2O + Nicotinamide adenine dinucleotide phosphate + 20-trihydroxy-leukotriene-B4 = H+ + Nicotinamide adenine dinucleotide phosphate - reduced + O2 O2 + 20-dihydroxyleukotriene B4

Names: RE3015; Leukotriene-B4 20-Monooxygenase

Source identifiers: BiGG RE3015C, BiGG RE3015R
MetaNetX MNXR103769
